hsa-miR-129-2-3p
Homo sapiens, DIANA-TarBase

Experimentally supported targets (130):
STX12, TRAF4, RSF1, GGNBP2, EXOC6, SPECC1L, ZNF292, ZFC3H1, H2BC6, STEAP4, TPD52, ZFP36L1, SQSTM1, AHNAK, NFKBIA, SLC35A4, TNRC6C, MSH6, AGBL5, NADK, SNRPF, NALF1, MIMS2, FOXP4, AP2A2,
RALBP1, NPTN, PRKAR1A, UGCG, CAND1, MCFD2, RCAN2, NSD2, RIOX1, DCUN1D3, USP25, GIGYF1, CD59, LSS, H2BC5, BAG3, SFT2D2, TMBIM1, SRPRA, HAS2, SCRN1, PLEC, NLK, SLC25A6, TNFRSF21,
BTG2, H3C2, AMOTL2, ABTB3, SMAD7, TLCD5, CSNK1E, TRPM7, ZFP91, HSP90B1, ARID3A, PANK3, CALCOCO2, RBM4, PKNOX1, FAM8A1, GNAQ, CACNA1D, RPN2, TPD52L2, PPP1R12B, SETD7, CGGBP1, NCOA6, APBB1,
CSPG4, COL6A2, ZNF106, SPRY4, SAE1, BMPR2, RGS4, RPLP1, SCARB1, FBXO30, LRP10, ELOVL1, PSMA4, EIF4G2, ZNF532, RPN1, GNB1, CEMIP2, EIF4EBP2, MRPS10, MIDEAS, CORO1C, MAP1B, ANKRD52, MEF2D,
SOX4, STT3B, JUN, ADORA2B, SUMF2, PGPEP1, ICAM1, MAP2, ESCO1, CBX6, NRP1, DIAPH2, PTBP2, IGF1R, COLGALT1, KDM6B, GNA13, VPS13C, KCNJ11, NGRN, HK1, UTRN, SUPT5H, XPOT, AQP3,
KAT6A, SND1, SNRNP35, NFS1, FN1
